Metabolic Landscape for Maintaining Retina Integrity and Function
A Metabolic Landscape for Maintaining Retina Integrity and Function. Filipe O. Viegas, et al. Front Mol Neurosci. 2021;14:656000. PMC8081888, F1

Metabolic pathways of glucose metabolism. Representation of key steps in glucose metabolism. Upon entering the cell, glucose is first metabolized by HK into G6P, consuming ATP. G6P can branch off into the PPP pathway, producing R5P and generating large amounts of NADPH as a byproduct. R5P is a precursor for creating nucleic acids. NADPH generated by the PPP can be used to scavenge ROS via glutathione reduction, converting H2O2 into H2O. G6P is further metabolized into F6P and subsequently into FBP. FBP is metabolized into one molecule of DHAP and another of GADP. DHAP can branch off into lipid biosynthesis where it is a precursor for phospholipids and triacylglycerol. Otherwise, DHAP is transformed into GADP and both GADP molecules are metabolized into 3-PG, generating ATP in the process. 3-PG can be used for serine biosynthesis, which can then contribute toward synthesis of sphingolipids as well as glycine and cysteine. 3-PG goes on to be metabolized into PEP and then into pyruvate by PK activity. Pyruvate can: serve as substrate for alanine biosynthesis; be converted to lactate by LDH (known as anaerobic respiration or aerobic glycolysis); enter a mitochondrion where PDH metabolizes it into Acetyl-CoA. Acetyl-CoA then enters the TCA cycle, where it is metabolized in a series of sequential reactions resulting in citrate, α-KG, succinate, fumarate, malate, oxaloacetate which cycles back to citrate. Some of these reactions generate byproducts such as NADH and FADH2. NADH and FADH2 are then used for OXPHOS, generating ATP in the inner mitochondrial membrane matrix. Abbreviations: α-KG, α-ketoglutarate; 3-PG, 3-phosphoglycerate; ADP, adenosine diphosphate; ATP, adenosine triphosphate; CoA, coenzyme A; dATP, deoxyadenosine triphosphate; dCTP, deoxycytidine triphosphate; dGTP, deoxyguanosine triphosphate; DHAP, dihydroxyacetone phosphate; dTTP, deoxythymidine triphosphate; ETC, electron transport chain; F6P, Fructose-6-phosphate; FADH, flavin adenine dinucleotide, reduced; FBP, fructose 1,6-biphosphate; G6P, glucose-6-phosphate; GADP, glyceraldehyde-3-phosphate; GTP, guanosine triphosphate; HK, hexokinase; LDH, lactate dehydrogenase; NAD, nicotinamide adenine dinucleotide; NADH, nicotinamide adenine dinucleotide, reduced; NADP, nicotinamide adenine dinucleotide phosphate; NADPH, nicotinamide adenine dinucleotide phosphate, reduced; OXPHOS, oxidative phosphorylation; PEP, phosphoenolpyruvate; PDH, pyruvate dehydrogenase; PK, pyruvate kinase; PPP, pentose phosphate pathway; TCA, tricarboxylic acid.
